Mrps26 (MGI:MGI:1333830)
Organism: Mus musculus
Type: Gene Ontology causal activity model

Other statements:
- Mrps26 (located in mitochondrion) [high throughput direct assay: PMID 18614015]